The TNF-mediated signaling activates apoptosis (Human).
Organism: Homo sapiens
Type: Gene Ontology causal activity model
Gene products: CASP3, CASP8, CFLAR, CYLD, FADD, RIPK1, RIPK3, TNF, TNFRSF1A, TRADD

Activities:
1. cytokine activity, enabled by TNF [PMID 16284179]
   input: TNFRSF1A [PMID 16284179]
   occurs in: extracellular region [PMID 6392892]
   part of: tumor necrosis factor-mediated signaling pathway [PMID 16284179]
   directly positively regulates (+) step 2 (TNFRSF1A tumor necrosis factor receptor activity) [PMID 16284179]

2. tumor necrosis factor receptor activity, enabled by TNFRSF1A [PMID 41922760]
   occurs in: plasma membrane [PMID 31937565]
   part of: tumor necrosis factor-mediated signaling pathway [PMID 41922760]
   directly positively regulates (+) step 3 (TRADD signaling adaptor activity) [PMID 41922760]

3. signaling adaptor activity, enabled by TRADD (part of tumor necrosis factor receptor superfamily complex) [PMID 41922760]
   input: TNFRSF1A [PMID 41922760]; RIPK1 [PMID 41922760]
   occurs in: cytoplasmic side of plasma membrane [PMID 7758105]
   part of: tumor necrosis factor-mediated signaling pathway [PMID 41922760]
   directly positively regulates (+) step 5 (RIPK1 signaling adaptor activity) [PMID 41922760]

4. cysteine-type deubiquitinase activity, enabled by CYLD [PMID 18485876]
   input: RIPK1 [PMID 18485876]
   part of: positive regulation of extrinsic apoptotic signaling pathway via death domain receptors [PMID 18485876]
   directly positively regulates (+) step 5 (RIPK1 signaling adaptor activity) [PMID 18485876]

5. signaling adaptor activity, enabled by RIPK1 (part of tumor necrosis factor receptor superfamily complex) [PMID 41922760]
   input: FADD [PMID 8612133]; TRADD [PMID 8612133]
   part of: positive regulation of apoptotic process [PMID 8612133]
   directly positively regulates (+) step 6 (FADD protein-macromolecule adaptor activity) [PMID 41922760]

6. protein-macromolecule adaptor activity, enabled by FADD [PMID 16762833]
   input: CASP8 [PMID 16762833]
   occurs in: cytoplasm [PMID 22510408]
   part of: extrinsic apoptotic signaling pathway via death domain receptors [PMID 9184224]
   directly positively regulates (+) step 7 (CASP8 cysteine-type endopeptidase activity) [PMID 16762833]; step 10 (CASP8 cysteine-type endopeptidase activity) [PMID 16762833]

7. cysteine-type endopeptidase activity, enabled by CASP8 [PMID 16920334]
   input: CASP3 [PMID 33852854]
   occurs in: cytoplasm [PMID 17167422]
   part of: protein maturation (part of extrinsic apoptotic signaling pathway via death domain receptors) [PMID 33852854]
   directly positively regulates (+) step 8 (CASP3 cysteine-type endopeptidase activity) [PMID 16920334]

8. cysteine-type endopeptidase activity, enabled by CASP3 [PMID 33852854, PMID 35594856]
   occurs in: cytosol [PMID 17167422]
   part of: execution phase of apoptosis [PMID 33725486, PMID 8689682]

9. cysteine-type endopeptidase activator activity, enabled by CFLAR [PMID 21235526]
   input: CASP8 [PMID 21235526]
   part of: positive regulation of extrinsic apoptotic signaling pathway via death domain receptors (part of negative regulation of ripoptosome assembly involved in necroptotic process) [PMID 21235526]
   directly positively regulates (+) step 10 (CASP8 cysteine-type endopeptidase activity) [PMID 21235526]

10. cysteine-type endopeptidase activity, enabled by CASP8 [PMID 21235526]
   input: RIPK1 [PMID 21235526]
   occurs in: cytoplasm [PMID 17167422]
   part of: negative regulation of ripoptosome assembly involved in necroptotic process (part of negative regulation of necroptotic process) [PMID 9184224]
   directly negatively regulates (-) step 11 (RIPK1 protein serine/threonine kinase activity) [PMID 21235526]

11. protein serine/threonine kinase activity, enabled by RIPK1 [PMID 22817896]
   input: RIPK3 [PMID 22817896]
   occurs in: cytoplasm [GO_REF:0000024]
   part of: necroptotic signaling pathway [PMID 22817896]